MNXR185605: peptidyl-glycinamidase

Reaction: C-terminal-Amino-Acids (MNXM1091419) + glycinamide (MNXM18177) + H(+) (MNXM1) = Prot-Glycinamides (MNXM732486) + H2O (WATER)
Mass and charge balanced.
Compounds:
- C-terminal-Amino-Acids (MNXM1091419; seedM:cpd36615), C2H3NO2*2, charge 0, SMILES [*][NH2+][C@@H]([*])C(=O)[O-]
- glycinamide (MNXM18177; chebi:42843), C2H6N2O, charge 0, SMILES NCC(N)=O
- H(+) (MNXM1; mnx:PROTON), H, charge 1, SMILES [H+]
- Prot-Glycinamides (MNXM732486; seedM:cpd27925), C4H8N3O2*2, charge 1, SMILES [*][NH2+][C@@H]([*])C(=O)NCC(N)=O
- H2O (WATER; mnx:WATER), H2O, charge 0, SMILES [H]O[H]
EC numbers: 3.4.19.2 (peptidyl-glycinamidase)

The same reaction in each source database:
- ModelSEED rxn44225: H2O + Prot-Glycinamides = 2-aminoacetamide + C-terminal-Amino-Acids
